Pathway figure: Dihydroartemisinin induces apoptosis and sensitizes human ovarian cancer cells to carboplatin therapy.
Paper: Dihydroartemisinin induces apoptosis and sensitizes human ovarian cancer cells to carboplatin therapy. Tao Chen, et al. J Cell Mol Med. 2009 Jul;13(7):1358-1370. PMC4496149, Figure 7

Caption: Cartoons of the proposed mechanisms of action of DHA alone and in combination with CBP: (A) The ‘death receptor- and mitochondrion-mediated caspase-dependent apoptotic pathway’ demonstrates how DHA may exert anticancer effects in ovarian cancer cells; (B) Mechanism by which DHA enhances the therapeutic effects of carboplatin.
